Reaction: L-Sorbose 6-phosphate + ATP = L-Sorbose 1,6-bisphosphate + ADP
Not balanced or not checked.

The same reaction in each source database:
- SABIO-RK: ATP + L-Sorbose 6-phosphate = ADP + L-Sorbose 1,6-bisphosphate

Names: 6-phosphofructokinase
EC numbers: 2.7.1.11 (6-phosphofructokinase)
Source identifiers: SABIO-RK 12049
MetaNetX MNXR131035
